AP2-associated protein kinase 1 (gene AAK1, UniProt Q2M2I8, HMDBP09463, locus 2p14); also called Adaptor-associated kinase 1

Organism: Homo sapiens
Type: enzyme
EC: 2.7.11.1
Location: Cell membrane; Peripheral membrane protein; Peripheral membrane protein; Membrane; Membrane; clathrin-coated pit
General function: Involved in protein kinase activity
Specific function: Phosphorylates the AP2M1/mu2 subunit of the adaptor protein complex 2 (AP-2). May play a role in regulating aspects of clathrin-mediated endocytosis
Domains: Pkinase (PF00069)

Associated metabolites:
Adenosine triphosphate; ADP

Gene Ontology:
Function: protein serine/threonine kinase activity; protein kinase activity; atp binding; adenyl ribonucleotide binding; purine nucleoside binding; binding; catalytic activity; transferase activity; transferase activity, transferring phosphorus-containing groups; kinase activity; adenyl nucleotide binding; nucleoside binding
Process: phosphate metabolic process; metabolic process; protein amino acid phosphorylation; phosphorylation; cellular metabolic process; phosphorus metabolic process

References:
PMID 15815621, PMID 15489334, PMID 18669648, PMID 19690332, PMID 18691976, PMID 19369195, PMID 15302935, PMID 19413330, PMID 16964243, PMID 18220336, PMID 16083285, PMID 17344846, PMID 10470851, PMID 19367720